Islam2010_Dehalococcoides_Metabolism (BioModels MODEL1011080003): genome-scale metabolic model of Dehalococcoides
Publication: PMID 20811585, PMID 20811585, PMID 20811585
This is metabolic network reconstruction of Dehalococcoides , iAI549, described in the article
Characterizing the metabolism of dehalococcoides with a constraint-based model.
Ahsanul Islam M, Edwards EA, Mahadevan R. PLoS Comput Biol. 2010 Aug 19;6(8). pii: e1000887. PMID: 20811585 , DOI: 10.1371/journal.pcbi.1000887
Dehalococcoides strains respire a wide variety of chloro-organic compounds and are important for the bioremediation of toxic, persistent, carcinogenic, and ubiquitous ground water pollutants. In order to better understand metabolism and optimize their application, we have developed a pan-genome-scale metabolic network and constraint-based metabolic model of Dehalococcoides. The pan-genome was constructed from publicly available complete genome sequences of Dehalococcoides sp. strain CBDB1, strain 195, strain BAV1, and strain VS. We found that Dehalococcoides pan-genome consisted of 1118 core genes (shared by all), 457 dispensable genes (shared by some), and 486 unique genes (found in only one genome). The model included 549 metabolic genes that encoded 356 proteins catalyzing 497 gene-associated model reactions. Of these 497 reactions, 477 were associated with core metabolic genes, 18 with dispensable genes, and 2 with unique genes. This study, in addition to analyzing the metabolism of an environmentally important phylogenetic group on a pan-genome scale, provides valuable insights into Dehalococcoides metabolic limitations, low growth yields, and energy conservation. The model also provides a framework to anchor and compare disparate experimental data, as well as to give insights on the physiological impact of "incomplete" pathways, such as the TCA-cycle, CO(2) fixation, and cobalamin biosynthesis pathways. The model, referred to as iAI549, highlights the specialized and hi
This model was downloaded from the supplementary materials to the article.

The model has 555 reactions, 587 metabolites and 549 genes. Metabolites by compartment: cytosol 517, extra_organism 70.

Subsystems (reactions, genes):
- Amino Acid Metabolism: 138, 131
- Cofactor and Prostehtic Group Biosynthesis: 98, 78
- Nucleotide Metabolism: 83, 56
- Lipid Metabolism: 72, 21
- Energy Metabolism: 41, 181
- Exchange and demand reactions: 35, 0
- Transport: 33, 60
- GlycolysisGluconeogenesis: 14, 14
- Citrate Cycle  TCA: 9, 14
- Cell Envelope Biosynthesis: 9, 14
- Carbohydrate Metabolism: 8, 12
- Pentose Phosphate Pathway: 8, 7
- Cofactor and Prosthetic Group Biosynthesis: 5, 4
- Reactions with no subsystem: 1, 0
- Amino acid Metabolism: 1, 1

Biomass reaction Dehalococcoides CBDB1 biomass demand: 0.0001 Acetyl CoA + 0.0047 Adenosylcobalamin + 0.0958 L Alanine + 0.001 AMP + 0.0552 L Arginine + 0.045 L Asparagine + 0.045 L Aspartate + 85.5 ATP + 6e-06 Coenzyme A + 0.1063 CTP + 0.0172 L Cysteine + 0.0955 dATP + 0.0847 dCTP + 0.0019 dodecanoate C120 + 0.0847 dGTP + 0.0955 dTTP + 0.0471 Fatty acid Iso C170 + 0.0491 L Glutamine + 0.0491 L Glutamate + 0.1145 Glycine + 0.0154 glycogen + 0.1586 GTP + 85.5 H2O + 0.0865 Hexadecanoate n C160 + 0.0178 L Histidine + 0.0047 Homospermidine + 0.001 Icosanoate n C200 + 0.0545 L Isoleucine + 0.0845 L Leucine + 0.064 L Lysine + 0.0288 L Methionine + 0.0022 Nicotinamide adenine dinucleotide + 0.0001 Nicotinamide adenine dinucleotide reduced + 0.0001 Nicotinamide adenine dinucleotide phosphate + 0.0004 Nicotinamide adenine dinucleotide phosphate reduced + 0.0376 octadecanoate n C180 + 0.0007 octadecenoate n C181 + 0.0347 L Phenylalanine + 0.0415 L Proline + 0.0262 Putrescine + 0.0405 L Serine + 3e-06 Succinyl CoA + 0.0001 5 6 7 8 Tetrahydrofolate + 0.0473 L Threonine + 0.0107 L Tryptophan + 0.0154 tetradecanoate C140 + 0.0259 L Tyrosine + 0.0985 UTP + 0.0789 L Valine => 85.5 ADP + 85.5 H + 85.5 Phosphate